MNXR163553: coenzyme B,coenzyme M,ferredoxin:formate oxidoreductase

Reaction: coenzyme M-coenzyme B heterodisulfide + 2 an oxidized ferredoxin [iron-sulfur] cluster + 2 formate = 2 CO2 + 2 a reduced ferredoxin [iron-sulfur] cluster + coenzyme M + coenzyme B
Mass and charge balanced.
Compounds:
- coenzyme M-coenzyme B heterodisulfide (MNXM1145; chebi:58411), C13H22NO10PS3, charge -4, SMILES C[C@@H](OP(=O)([O-])[O-])[C@H](NC(=O)CCCCCCSSCCS(=O)(=O)[O-])C(=O)[O-]
- an oxidized ferredoxin [iron-sulfur] cluster (MNXM178; metacycM:Oxidized-ferredoxins), Fe2S2*8, charge 2, SMILES [*][*][Fe+3]1([*][*])[S-2][Fe+3]([*][*])([*][*])[S-2]1
- formate (MNXM39; chebi:15740), CHO2, charge -1, SMILES [H]C(=O)[O-]
- CO2 (MNXM13; chebi:16526), CO2, charge 0, SMILES O=C=O
- a reduced ferredoxin [iron-sulfur] cluster (MNXM169; metacycM:Reduced-ferredoxins), Fe2S2*8, charge 1, SMILES [*][*][Fe+2]1([*][*])[S-2][Fe+3]([*][*])([*][*])[S-2]1
- coenzyme M (MNXM399; chebi:58319), C2H5O3S2, charge -1, SMILES O=S(=O)([O-])CCS
- coenzyme B (MNXM921; chebi:58596), C11H19NO7PS, charge -3, SMILES C[C@@H](OP(=O)([O-])[O-])[C@H](NC(=O)CCCCCCS)C(=O)[O-]
EC numbers: 1.8.98.6 (formate:CoB-CoM heterodisulfide,ferredoxin reductase)

The same reaction in each source database:
- KEGG R11944 (coenzyme B,coenzyme M,ferredoxin:formate oxidoreductase): Coenzyme B + Coenzyme M + 2 Reduced ferredoxin + 2 CO2 + 2 H+ <=> Coenzyme M 7-mercaptoheptanoylthreonine-phosphate heterodisulfide + 2 Oxidized ferredoxin + 2 Formate
- MetaCyc RXN-18529: coenzyme B + coenzyme M + 2 a reduced ferredoxin [iron-sulfur] cluster + 2 CO2 <= CoB-CoM heterodisulfide + 2 formate + 2 an oxidized ferredoxin [iron-sulfur] cluster
